A KEGG ortholog group

The ortholog described above: nucleoid-associated protein EbfC
KEGG ortholog K09747
Symbol: ebfC

Genes in model organisms:
  Escherichia coli K-12 MG1655: ybaB
  Bacillus subtilis subsp. subtilis 168: yaaK
  Mycobacterium tuberculosis H37Rv: Rv3716c
  Pseudomonas aeruginosa PAO1: PA1533
  Synechocystis sp. PCC 6803: slr1847
